Source: MetaCyc pathway diagram

Processes:
1. H2O + atrazine => H+ + chloride + hydroxyatrazine
   catalysed by: TrzN; TrzN (inhibited by Co2+, Zn2+); AtzA (needs or is activated by Fe2+, Co2+)
2. H2O + H+ + hydroxyatrazine => N-isopropylammelide + ethylamine
   catalysed by: AtzB
3. H+ + H2O + N-isopropylammelide => cyanurate + isopropylamine
   catalysed by: AtzC (needs or is activated by Zn2+) (inhibited by 5-azacytosine)

The pathway described above is: atrazine degradation I (aerobic)

Identifier: P141-PWY
